# METTL21C
Organism: Homo sapiens
Identifier: Q5VZV1
Protein name: Protein-lysine methyltransferase METTL21C

Regulation collected from pathway and interaction resources:
- Binding partners, no direction known: ELOC [HuRI, IntAct; PMID 25416956, 31515488, 32296183]

Intercellular roles and location: intracellular